Starch and sucrose metabolism in Homo sapiens
Subsystem of Swainston2016 - Reconstruction of human metabolic network (Recon 2.2) (BioModels MODEL1603150001), a genome-scale metabolic model of Homo sapiens. It holds 32 reactions and 25 genes.

1. alpha-amylase, extracellular (strch1 -> strch2), EC 3.2.1.1
   8 water + starch, structure 1 (1,6-{7[1,4-Glc], 4[1,4-Glc]}) → 8 D-glucopyranose + starch, structure 2 (1,6-{2[1,4-Glc], [1,4-Glc]})  (extracellular space)
   Genes: AMY2B [HGNC:478] or AMY1C [HGNC:476] or AMY1A [HGNC:474] or AMY1B [HGNC:475] or AMY1A [HGNC:474] or AMY2A [HGNC:477]

2. RE0915, EC 3.2.1.1
   water + maltotetraose ⇌ D-glucopyranose + alpha-maltotriose  (extracellular space)
   Genes: LYZL1 [HGNC:30502] or AMY1A [HGNC:474] or AMY1B [HGNC:475] or AMY1C [HGNC:476] or AMY2A [HGNC:477] or AMY2B [HGNC:478]
   Evidence: PMID 385176, 8528071, 890964

3. RE0926, EC 3.2.1.1
   water + alpha-maltopentaose ⇌ D-glucopyranose + maltotetraose  (extracellular space)
   Genes: LYZL1 [HGNC:30502] or AMY1A [HGNC:474] or AMY1B [HGNC:475] or AMY1C [HGNC:476] or AMY2A [HGNC:477] or AMY2B [HGNC:478]
   Evidence: PMID 385176, 8528071, 890964

4. RE0935, EC 3.2.1.1
   water + alpha-maltohexaose ⇌ D-glucopyranose + alpha-maltopentaose  (extracellular space)
   Genes: LYZL1 [HGNC:30502] or AMY1A [HGNC:474] or AMY1B [HGNC:475] or AMY1C [HGNC:476] or AMY2A [HGNC:477] or AMY2B [HGNC:478]
   Evidence: PMID 385176, 8528071, 890964

5. RE0944, EC 3.2.1.1
   water + maltoheptaose ⇌ D-glucopyranose + alpha-maltohexaose  (extracellular space)
   Genes: LYZL1 [HGNC:30502] or AMY1A [HGNC:474] or AMY1B [HGNC:475] or AMY1C [HGNC:476] or AMY2A [HGNC:477] or AMY2B [HGNC:478]
   Evidence: PMID 385176, 8528071, 890964

6. RE0958, EC 3.2.1.1
   water + maltodecaose ⇌ D-glucopyranose + maltononaose  (extracellular space)
   Genes: LYZL1 [HGNC:30502] or AMY1A [HGNC:474] or AMY1B [HGNC:475] or AMY1C [HGNC:476] or AMY2A [HGNC:477] or AMY2B [HGNC:478]
   Evidence: PMID 8528071, 890964

7. Maltodextrin glucosidase (maltotriose), extracellular, EC 3.2.1.20
   water + alpha-maltotriose → D-glucopyranose + maltose  (extracellular space)
   Genes: MGAM [HGNC:7043]
   Evidence: PMID 3143729

8. alpha-glucosidase, extracellular, EC 3.2.1.20
   water + maltose → 2 D-glucopyranose  (extracellular space)
   Genes: MGAM [HGNC:7043]
   Evidence: PMID 3143729

9. oligo-1,6-glucosidase (strch2 ->strch3), extracellular, EC 3.2.1.10
   water + starch, structure 2 (1,6-{2[1,4-Glc], [1,4-Glc]}) → D-glucopyranose + maltose  (extracellular space)
   Genes: SI [HGNC:10856]

10. alpha-amylase, extracellular (glygn2 -> glygn4), EC 3.2.1.1
   8 water + glycogen, structure 2 (glycogenin-1,6-{7[1,4-Glc], 4[1,4-Glc]}) → 8 D-glucopyranose + glycogen, structure 4 (glycogenin-1,6-{2[1,4-Glc], [1,4-Glc]})  (extracellular space)
   Genes: AMY2B [HGNC:478] or AMY1C [HGNC:476] or AMY1A [HGNC:474] or AMY1B [HGNC:475] or AMY1A [HGNC:474] or AMY2A [HGNC:477]

11. oligo-1,6-glucosidase (glygn4 -> glygn5), extracellular, EC 3.2.1.10
   water + glycogen, structure 4 (glycogenin-1,6-{2[1,4-Glc], [1,4-Glc]}) → D-glucopyranose + glycogen, structure 5 (glycogenin-2[1,4-Glc])  (extracellular space)
   Genes: SI [HGNC:10856]

12. glucoamylase, extracellular (glygn5 -> malt), EC 3.2.1.3
   water + glycogen, structure 5 (glycogenin-2[1,4-Glc]) → maltose + Tyr-194 of apo-glycogenin protein (primer for glycogen synthesis)  (extracellular space)
   Genes: MGAM [HGNC:7043]
   Evidence: PMID 3143729

13. Maltodextrin glucosidase (maltotriose), lysosome, EC 3.2.1.20
   water + alpha-maltotriose → D-glucopyranose + maltose  (lysosome)
   Genes: GAA [HGNC:4065]
   Evidence: PMID 3049072

14. alpha-glucosidase, lysosomal, EC 3.2.1.20
   water + maltose → 2 D-glucopyranose  (lysosome)
   Genes: GAA [HGNC:4065]
   Evidence: PMID 3049072

15. alpha,alpha-trehalase, EC 3.2.1.28
   water + alpha,alpha-trehalose → 2 D-glucopyranose  (cytoplasm)
   Genes: TREH [HGNC:12266] or PGGHG [HGNC:26210]

16. alpha,alpha-trehalase, EC 3.2.1.28
   water + alpha,alpha-trehalose → 2 D-glucopyranose  (extracellular space)
   Genes: TREH [HGNC:12266]
   Evidence: PMID 12065209, 9427547

17. UDPglucose 6-dehydrogenase, EC 1.1.1.22
   water + 2 NAD(1-) + UDP-D-glucose(2-) → 3 proton + 2 NADH(2-) + UDP-alpha-D-glucuronate(3-)  (cytoplasm)
   Genes: UGDH [HGNC:12525]
   Evidence: PMID 9296457, 9737970

18. UDPglucose pyrophosphohydrolase, EC 3.6.1.9
   water + UDP-D-glucose(2-) → 2 proton + alpha-D-glucose 1-phosphate(2-) + UMP(2-)  (cytoplasm)
   Genes: ENPP1 [HGNC:3356] or ENPP2 [HGNC:3357] or ENPP3 [HGNC:3358]

19. UDPglucose pyrophosphohydrolase Pyrimidine metabolism / Starch and sucrose metabolism EC:3.6.1.45
   water + UDP-D-glucose(2-) → 2 proton + UMP(2-) + alpha-D-glucose 1-phosphate(2-)  (extracellular space)
   Genes: ENPP1 [HGNC:3356] or ENPP3 [HGNC:3358]
   Evidence: PMID 11579996, 11946484, 12429023, 12846830, 1315502, 2822037, 2848456, 3001038, 4403504, 7532398, 7860751, 8001561

20. RE0944, EC 3.2.1.1
   water + maltoheptaose ⇌ D-fructose + alpha-maltohexaose  (cytoplasm)
   Evidence: PMID 385176, 8528071, 890964

21. RE0915, EC 3.2.1.1
   water + maltotetraose ⇌ D-fructose + alpha-maltotriose  (cytoplasm)
   Evidence: PMID 385176, 8528071, 890964

22. RE0926, EC 3.2.1.1
   water + alpha-maltopentaose ⇌ D-fructose + maltotetraose  (cytoplasm)
   Evidence: PMID 385176, 8528071, 890964

23. RE0935, EC 3.2.1.1
   water + alpha-maltohexaose ⇌ D-fructose + alpha-maltopentaose  (cytoplasm)
   Evidence: PMID 385176, 8528071, 890964

24. RE0958, EC 3.2.1.1
   water + maltodecaose ⇌ D-fructose + maltononaose  (cytoplasm)
   Evidence: PMID 8528071, 890964

25. Maltodextrin glucosidase (maltotriose), EC 3.2.1.20
   water + alpha-maltotriose → D-glucopyranose + maltose  (cytoplasm)
   Genes: GANC [HGNC:4139]
   Evidence: PMID 12370436

26. alpha-glucosidase, EC 3.2.1.20
   water + maltose → 2 D-glucopyranose  (cytoplasm)
   Genes: GAA [HGNC:4065] or GANC [HGNC:4139] or MGAM [HGNC:7043]
   Evidence: PMID 12370436, 7018580

27. glycogenin self-glucosylation
   8 UDP-D-glucose(2-) + Tyr-194 of apo-glycogenin protein (primer for glycogen synthesis) → 8 proton + 8 UDP(3-) + primed glycogenin (glycogenin-8[1,4-Glc])  (cytoplasm)
   Genes: (GYG1 [HGNC:4699] and GYS1 [HGNC:4706]) or (GYG1 [HGNC:4699] and GYS2 [HGNC:4707]) or (GYG2 [HGNC:4700] and GYS1 [HGNC:4706]) or (GYG2 [HGNC:4700] and GYS2 [HGNC:4707])
   Evidence: PMID 15238248, 8602861, 9857012

28. glycogen synthase (ggn -> glygn1), EC 2.4.1.11
   3 UDP-D-glucose(2-) + primed glycogenin (glycogenin-8[1,4-Glc]) → 3 proton + 3 UDP(3-) + glycogen, structure 1 (glycogenin-11[1,4-Glc])  (cytoplasm)
   Genes: (GYG1 [HGNC:4699] and GYS1 [HGNC:4706]) or (GYG1 [HGNC:4699] and GYS2 [HGNC:4707]) or (GYG2 [HGNC:4700] and GYS1 [HGNC:4706]) or (GYG2 [HGNC:4700] and GYS2 [HGNC:4707])
   Evidence: PMID 15238248

29. 1,4-alpha-glucan branching enzyme (glygn1 -> glygn2), EC 2.4.1.18
   glycogen, structure 1 (glycogenin-11[1,4-Glc]) → glycogen, structure 2 (glycogenin-1,6-{7[1,4-Glc], 4[1,4-Glc]})  (cytoplasm)
   Genes: GBE1 [HGNC:4180]
   Evidence: PMID 8463281

30. glycogen phosphorylase (glygn2 -> dxtrn), EC 2.4.1.1
   3 hydrogenphosphate + glycogen, structure 2 (glycogenin-1,6-{7[1,4-Glc], 4[1,4-Glc]}) → 3 alpha-D-glucose 1-phosphate(2-) + phosphorylase-limit dextrin (glycogenin-1,6{4[1,4-Glc], 4[1,4-Glc]})  (cytoplasm)
   Genes: PYGB [HGNC:9723] or PYGL [HGNC:9725] or PYGM [HGNC:9726]
   Evidence: PMID 3346228

31. glycogen debranching enzyme, EC 3.2.1.33
   water + phosphorylase-limit dextrin (glycogenin-1,6{4[1,4-Glc], 4[1,4-Glc]}) → D-glucopyranose + glycogen, structure 3 (glycogenin-7[1,4-Glc])  (cytoplasm)
   Genes: AGL [HGNC:321]
   Evidence: PMID 1374391
   Note: lumped reaction, combination of 4-alpha-D-glucanotransferase (2.4.1.25) and amylo-alpha-1,6-glucosidase (3.2.1.33) NCD

32. glycogen phosphorylase (amyls -> glc-D), EC 2.4.1.1
   7 water + glycogen, structure 3 (glycogenin-7[1,4-Glc]) → 7 D-glucopyranose + Tyr-194 of apo-glycogenin protein (primer for glycogen synthesis)  (cytoplasm)
   Genes: PYGB [HGNC:9723] or PYGL [HGNC:9725] or PYGM [HGNC:9726]
   Evidence: PMID 3346228

Genes: AMY2B, AMY1C, AMY1A, AMY1B, AMY2A, MGAM, GYG1, GYS1, GYS2, GYG2, GBE1, AGL, PYGB, PYGL, PYGM, GAA, GANC, SI, TREH, PGGHG, UGDH, ENPP1, ENPP2, ENPP3, LYZL1